EC 3.1.1.2, arylesterase (SABIO-RK enzyme)
Other names: aryl-ester hydrolase; A-esterase; paraoxonase; aromatic esterase
Class: Hydrolases > Acting on ester bonds > Carboxylic ester hydrolases

Reactions measured:
- Acetate + Phenol <-> H2O + 2-Phenyl acetate
- H2O + p-Nitrophenyl acetate <-> Acetate + p-Nitrophenol
- H2O + Phenylacetic acid <-> Acetate + Phenol
- H2O + p-Nitrophenyl propionate <-> Propanoate + p-Nitrophenol
- H2O + p-Nitrophenyl butyrate <-> Butanoate + p-Nitrophenol
- H2O + p-Nitrophenyl valerate <-> Pentanoate + p-Nitrophenol
- H2O + p-Nitrophenyl caproate <-> Hexanoate + p-Nitrophenol
- H2O + p-Nitrophenyl octanoate <-> Octanoate + p-Nitrophenol
- H2O + p-Nitrophenyl decanoate <-> Decanoate + p-Nitrophenol
- H2O + Acetic ester <-> Ethanol + Acetate
- H2O + Ethyl propionate <-> Ethanol + Propanoate
- H2O + Ethyl butanoate <-> Ethanol + Butanoate
- H2O + Ethyl hexanoate <-> Ethanol + Hexanoate
- H2O + Propyl acetate <-> Acetate + 1-Propanol
- H2O + Butyl acetate <-> Acetate + Butanol
- H2O + Hexanoyl acetate <-> Acetate + Hexanol
- H2O + Phenylthioacetate <-> Phenol + Thioacetate
- H2O + Nafamostat <-> p-Guanidinobenzoic acid + 6-Amidino-2-naphthol
- H2O + Ethyl pentanoate <-> Ethanol + Pentanoate
- H2O + Propyl propanoate <-> Propanoate + 1-Propanol
- H2O + Butyl propanoate <-> Propanoate + Butanol
- H2O + Methyl propanoate <-> Methanol + Propanoate